Pathway figure: Keratin 19 signaling pathway
Paper: Keratin as a Potential Prognostic Biomarker for Breast Cancer Progression: An Evidence-Synthesizing Narrative Review. Astrid Feinisa Khairani, et al. Breast Cancer (Dove Med Press). 2026;18(NA). PMC13012150, F5
Possible Homo sapiens genes, matched automatically to the figure's text: ZEB1, ACE, CDH1, MVP, HEY

Caption: Keratin 19 signaling pathway. The red elements represent metastasis-related processes, green denotes migration, and pink indicates chemoresistance
